MNXR168597: ribosomal protein uL3 N(5)-glutamine methyltransferase

Reaction: L-glutaminyl-[ribosomal protein uL3] + S-adenosyl-L-methionine = N(5)-methyl-L-glutaminyl-[ribosomal protein uL3] + S-adenosyl-L-homocysteine
Not balanced or not checked.
Compounds:
- L-glutaminyl-[ribosomal protein uL3] (MNXM1090237; rheaG:11063)
- S-adenosyl-L-methionine (MNXM1363767; chebi:59789), C15H23N6O5S, charge 1, SMILES C[S+](CC[C@H]([NH3+])C(=O)[O-])C[C@H]1O[C@@H](N2C=NC3=C2N=CN=C3N)[C@H](O)[C@@H]1O
- N(5)-methyl-L-glutaminyl-[ribosomal protein uL3] (MNXM1090238; rheaG:11064)
- S-adenosyl-L-homocysteine (MNXM1102167; chebi:57856), C14H20N6O5S, charge 0, SMILES NC1=NC=NC2=C1N=CN2[C@@H]1O[C@H](CSCC[C@H]([NH3+])C(=O)[O-])[C@@H](O)[C@H]1O
EC numbers: 2.1.1.298 (ribosomal protein uL3 N(5)-glutamine methyltransferase)

The same reaction in each source database:
- Rhea 45020: L-glutaminyl-[ribosomal protein uL3] + S-adenosyl-L-methionine = N(5)-methyl-L-glutaminyl-[ribosomal protein uL3] + S-adenosyl-L-homocysteine + H(+)
